Deferoxamine (part 2 of 2)
Rattus norvegicus, Comparative Toxicogenomics Database, MeSH D003676

- Deferoxamine inhibits the reaction [ferric oxide analog promotes the reaction [Acrolein results in decreased cell population proliferation]], in Myocytes, Cardiac, Cell Line (PMID 24847785)
- Deferoxamine results in increased cell population proliferation, in Mesangial Cells, Cell Line (PMID 38483099)
- Deferoxamine inhibits the reaction [[Cadmium affects cellular iron ion homeostasis] which results in increased abundance of Iron], in Kidney, Cell Line, Transformed (PMID 39025289)
- Deferoxamine inhibits the reaction [[[lead acetate results in increased abundance of Lead] which affects cellular iron ion homeostasis] which results in increased abundance of Iron], in Cochlea, Spiral Ganglion, Neurons, Cells, Cultured (PMID 39276841)
- Deferoxamine inhibits the reaction [1-Methyl-4-phenylpyridinium results in decreased cellular metabolic process], in PC12 Cells (PMID 33737050)
- Deferoxamine inhibits the reaction [Cadmium results in decreased cellular metabolic process], in Kidney, Cell Line, Transformed (PMID 39025289)
- Deferoxamine inhibits the reaction [[lead acetate results in increased abundance of Lead] which results in decreased cellular metabolic process], in Cochlea, Spiral Ganglion, Neurons, Cells, Cultured (PMID 39276841)
- Deferoxamine promotes the reaction [Cadmium results in decreased cellular metabolic process], in Kidney Tubules, Proximal, Cells, Cultured (PMID 38255838)
- Deferoxamine promotes the reaction [Cadmium results in decreased cellular metabolic process], in Kidney, Cell Line, Transformed (PMID 38255838)
- Deferoxamine results in decreased cellular metabolic process, in PC12 Cells (PMID 39643152)
- Deferoxamine inhibits the reaction [Copper Sulfate results in decreased cellular nitric oxide homeostasis], in Kidney (PMID 30431687)
- Deferoxamine inhibits the reaction [[Copper Sulfate results in decreased cellular nitric oxide homeostasis] which results in increased abundance of Nitric Oxide], in Kidney (PMID 30431687)
- Deferoxamine inhibits the reaction [Copper Sulfate results in decreased creatinine metabolic process], in Serum (PMID 30431687)
- Deferoxamine inhibits the reaction [[Copper Sulfate results in decreased creatinine metabolic process] which results in increased abundance of Creatinine], in Serum (PMID 30431687)
- Deferoxamine inhibits the reaction [[[Copper Sulfate results in increased abundance of Copper] which results in increased detection of oxidative stress] which results in decreased abundance of Glutathione], in Cerebral Cortex (PMID 34577062)
- Deferoxamine inhibits the reaction [[[Copper Sulfate results in increased abundance of Copper] which results in increased detection of oxidative stress] which results in increased abundance of Malondialdehyde], in Cerebral Cortex (PMID 34577062)
- Deferoxamine inhibits the reaction [[Copper Sulfate results in increased abundance of Copper] which results in increased DNA catabolic process, endonucleolytic], in Cerebral Cortex (PMID 34577062)
- Deferoxamine results in increased glomerular filtration, in Blood (PMID 14629283)
- Deferoxamine inhibits the reaction [[Cadmium affects glutathione metabolic process] which results in decreased abundance of Glutathione], in Kidney, Cell Line, Transformed, Intracellular Space (PMID 39025289)
- Deferoxamine inhibits the reaction [Copper Sulfate results in increased glutathione metabolic process], in Kidney (PMID 30431687)
- Deferoxamine inhibits the reaction [[Copper Sulfate results in increased glutathione metabolic process] which results in decreased abundance of Glutathione], in Kidney (PMID 30431687)
- Deferoxamine inhibits the reaction [[[lead acetate results in increased abundance of Lead] which affects glutathione metabolic process] which results in decreased abundance of Glutathione], in Cochlea, Spiral Ganglion, Neurons, Cells, Cultured (PMID 39276841)
- 2,4-Dinitrophenol inhibits the reaction [Deferoxamine results in increased histamine secretion mediated by immunoglobulin], in Peritoneum, Mast Cells (PMID 6188682)
- 3,4-dimercaptotoluene inhibits the reaction [Deferoxamine results in increased histamine secretion mediated by immunoglobulin], in Peritoneum, Mast Cells (PMID 6188682)
- Antimycin A inhibits the reaction [Deferoxamine results in increased histamine secretion mediated by immunoglobulin], in Peritoneum, Mast Cells (PMID 6188682)
- Arachidonic Acid inhibits the reaction [Deferoxamine results in increased histamine secretion mediated by immunoglobulin], in Peritoneum, Mast Cells (PMID 6188682)
- Calcium affects the reaction [Deferoxamine results in increased histamine secretion mediated by immunoglobulin], in Peritoneum, Mast Cells (PMID 6188682)
- Deferoxamine results in increased histamine secretion mediated by immunoglobulin, in Peritoneum, Mast Cells (PMID 6188682)
- Deoxyglucose inhibits the reaction [Deferoxamine results in increased histamine secretion mediated by immunoglobulin], in Peritoneum, Mast Cells (PMID 6188682)
- Lipoxygenase Inhibitors inhibits the reaction [Deferoxamine results in increased histamine secretion mediated by immunoglobulin], in Peritoneum, Mast Cells (PMID 6188682)
- Masoprocol inhibits the reaction [Deferoxamine results in increased histamine secretion mediated by immunoglobulin], in Peritoneum, Mast Cells (PMID 6188682)
- Phosphatidylserines affects the reaction [Deferoxamine results in increased histamine secretion mediated by immunoglobulin], in Peritoneum, Mast Cells (PMID 6188682)
- Potassium Cyanide inhibits the reaction [Deferoxamine results in increased histamine secretion mediated by immunoglobulin], in Peritoneum, Mast Cells (PMID 6188682)
- Propyl Gallate inhibits the reaction [Deferoxamine results in increased histamine secretion mediated by immunoglobulin], in Peritoneum, Mast Cells (PMID 6188682)
- Pyrazoles analog inhibits the reaction [Deferoxamine results in increased histamine secretion mediated by immunoglobulin], in Peritoneum, Mast Cells (PMID 6188682)
- Sodium Benzoate inhibits the reaction [Deferoxamine results in increased histamine secretion mediated by immunoglobulin], in Peritoneum, Mast Cells (PMID 6188682)
- Vitamin E inhibits the reaction [Deferoxamine results in increased histamine secretion mediated by immunoglobulin], in Peritoneum, Mast Cells (PMID 6188682)
- Deferoxamine inhibits the reaction [[Cadmium results in increased lipid oxidation] which results in increased abundance of Malondialdehyde], in Kidney, Cell Line, Transformed (PMID 39025289)
- Deferoxamine inhibits the reaction [Copper Sulfate results in increased lipid oxidation], in Kidney (PMID 30431687)
- Deferoxamine inhibits the reaction [[Copper Sulfate results in increased lipid oxidation] which results in increased abundance of Malondialdehyde], in Kidney (PMID 30431687)
- Deferoxamine inhibits the reaction [[lead acetate results in increased abundance of Lead] which results in increased lipid oxidation], in Cochlea, Spiral Ganglion, Neurons, Cells, Cultured (PMID 39276841)
- Deferoxamine inhibits the reaction [adenosine diphosphate-ferric chelate results in increased membrane lipid catabolic process], in Liver, Microsomes (PMID 6331320)
- Deferoxamine inhibits the reaction [alpha-Linolenic Acid promotes the reaction [Paraquat results in increased membrane lipid catabolic process]], in Hepatocytes, Cells, Cultured (PMID 7616398)
- Deferoxamine inhibits the reaction [Asbestos, Serpentine results in increased membrane lipid catabolic process], in Lung, Pulmonary Alveoli, Macrophages (PMID 20702345)
- Deferoxamine inhibits the reaction [Carbon Monoxide results in increased membrane lipid catabolic process], in Brain (PMID 1447108)
- Deferoxamine inhibits the reaction [Cisplatin results in increased membrane lipid catabolic process], in Kidney Cortex (PMID 1812305)
- Deferoxamine inhibits the reaction [Cisplatin results in increased membrane lipid catabolic process], in Kidney (PMID 15027813)
- Deferoxamine inhibits the reaction [Citrinin results in increased membrane lipid catabolic process], in Kidney Tubules, Proximal, Cells, Cultured (PMID 1853344)
- Deferoxamine inhibits the reaction [diethyl maleate results in increased membrane lipid catabolic process], in Hepatocytes, Cells, Cultured (PMID 10967318)
- Deferoxamine inhibits the reaction [Ethyl Methanesulfonate results in increased membrane lipid catabolic process], in Hepatocytes, Cells, Cultured (PMID 10967318)
- Deferoxamine inhibits the reaction [[Indomethacin co-treated with Iron co-treated with Hydrogen Peroxide] results in increased membrane lipid catabolic process], in Liver, Microsomes (PMID 12093485)
- Deferoxamine inhibits the reaction [Iron results in increased membrane lipid catabolic process], in Brain, Synaptosomes (PMID 3390189)
- Deferoxamine inhibits the reaction [Iron results in increased membrane lipid catabolic process], in Liver (PMID 8900298)
- Deferoxamine inhibits the reaction [Iron results in increased membrane lipid catabolic process], in Brain (PMID 11165868)
- Deferoxamine inhibits the reaction [Methyl Methanesulfonate results in increased membrane lipid catabolic process], in Hepatocytes, Cells, Cultured (PMID 8250968)
- Deferoxamine inhibits the reaction [ochratoxin A results in increased membrane lipid catabolic process], in Kidney Tubules, Proximal (PMID 1987662)
- Deferoxamine inhibits the reaction [[Paraquat co-treated with Carmustine] results in increased membrane lipid catabolic process], in Hepatocytes, Cells, Cultured (PMID 3487318)
- Deferoxamine inhibits the reaction [Paraquat results in increased membrane lipid catabolic process], in Hepatocytes, Cells, Cultured (PMID 7616398)
- Deferoxamine inhibits the reaction [[Quinolinic Acid co-treated with Iron] affects membrane lipid catabolic process], in Cerebrum (PMID 9017671)
- Deferoxamine inhibits the reaction [S-(1-phenyl-2-hydroxyethyl)cysteine results in increased membrane lipid catabolic process], in Kidney Tubules, Proximal (PMID 8661354)
- Deferoxamine inhibits the reaction [SAG results in increased membrane lipid catabolic process], in Retina (PMID 8407215)
- Deferoxamine inhibits the reaction [tert-Butylhydroperoxide results in increased membrane lipid catabolic process], in Kidney Tubules, Proximal (PMID 1987662, 8661354)
- Deferoxamine inhibits the reaction [tert-Butylhydroperoxide results in increased membrane lipid catabolic process], in Liver (PMID 7861657)
- Deferoxamine inhibits the reaction [Tetrachlorodibenzodioxin results in increased membrane lipid catabolic process], in Liver (PMID 2362077)
- Deferoxamine inhibits the reaction [Tetrachlorodibenzodioxin results in increased membrane lipid catabolic process], in Microsomes, Liver (PMID 3114917)
- Deferoxamine inhibits the reaction [Zinc results in increased membrane lipid catabolic process], in Brain (PMID 11165868)
- [Deferoxamine results in decreased degradation of alpha-Tocopherol] inhibits the reaction [tert-Butylhydroperoxide results in increased membrane lipid catabolic process], in Hepatocytes, Cells, Cultured (PMID 1614414)
- Deferoxamine results in decreased membrane lipid catabolic process, in Brain (PMID 9644725)
- Deferoxamine results in decreased membrane lipid catabolic process, in Hepatocytes, Cells, Cultured (PMID 20172024)
- Deferoxamine results in decreased membrane lipid catabolic process, in Muscle, Skeletal (PMID 8322925)
- Deferoxamine results in decreased membrane lipid catabolic process, in Stomach (PMID 11350494)
- Deferoxamine results in increased membrane lipid catabolic process, in Liver (PMID 2362077)
- potassium phosphate promotes the reaction [Deferoxamine inhibits the reaction [Iron results in increased membrane lipid catabolic process]], in Brain, Synaptosomes (PMID 3390189)
- Sodium Chloride inhibits the reaction [Deferoxamine inhibits the reaction [Iron results in increased membrane lipid catabolic process]], in Brain, Synaptosomes (PMID 3390189)
- Deferoxamine inhibits the reaction [[lead acetate results in increased abundance of Lead] which results in decreased mitochondrion organization], in Cochlea, Spiral Ganglion, Neurons, Cells, Cultured, Mitochondria (PMID 39276841)
- Deferoxamine inhibits the reaction [Copper Sulfate results in increased negative regulation of superoxide dismutase activity], in Kidney (PMID 30431687)
- Deferoxamine inhibits the reaction [Copper Sulfate results in increased positive regulation of apoptotic DNA fragmentation], in Kidney (PMID 30431687)
- Deferoxamine inhibits the reaction [Fenton's reagent promotes the reaction [Flutamide results in increased positive regulation of cell death]], in Hepatocytes, Cells, Cultured (PMID 25371773)
- Deferoxamine inhibits the reaction [1-Methyl-4-phenylpyridinium results in increased positive regulation of hydrogen peroxide biosynthetic process], in Cerebellum, Neurons, Cells, Cultured (PMID 12523938)
- Deferoxamine inhibits the reaction [[[lead acetate results in increased abundance of Lead] which results in increased reactive oxygen species metabolic process] which results in increased abundance of Reactive Oxygen Species], in Cochlea, Spiral Ganglion, Neurons, Cells, Cultured (PMID 39276841)
- Deferoxamine affects regulation of membrane potential, in Muscle, Skeletal (PMID 8322925)
- Deferoxamine inhibits the reaction [cobaltiprotoporphyrin affects regulation of mitochondrial membrane potential], in Embryo, Mammalian, Mesencephalon, Neurons, Cells, Cultured (PMID 27097841)
- Deferoxamine inhibits the reaction [tert-Butylhydroperoxide results in increased regulation of mitochondrial membrane potential], in Kidney Tubules, Proximal (PMID 8661354)
- [Ascorbic Acid co-treated with Deferoxamine] inhibits the reaction [Streptozocin results in increased response to oxidative stress], in Plasma (PMID 7797090)
- [Ascorbic Acid co-treated with Deferoxamine] inhibits the reaction [Streptozocin results in increased response to oxidative stress], in Urine (PMID 7797090)
- [Ascorbic Acid co-treated with Deferoxamine] inhibits the reaction [Streptozocin results in increased response to oxidative stress], in Erythrocytes (PMID 7797090)
- Deferoxamine results in decreased response to oxidative stress, in Muscle, Skeletal (PMID 1528723)
- Deferoxamine results in decreased response to oxidative stress, in Brain (PMID 20736956)
- Deferoxamine inhibits the reaction [Mercuric Chloride results in increased serotonin secretion], in Mast Cells (PMID 9022032)
- Deferoxamine inhibits the reaction [[Copper Sulfate results in increased abundance of Copper] which results in decreased superoxide dismutase activity], in Cerebral Cortex (PMID 34577062)
- Deferoxamine inhibits the reaction [Copper Sulfate results in decreased urate metabolic process], in Serum (PMID 30431687)
- Deferoxamine inhibits the reaction [[Copper Sulfate results in decreased urate metabolic process] which results in increased abundance of Uric Acid], in Serum (PMID 30431687)
